sigB regulon
Corynebacterium glutamicum ATCC 13032, CoryneRegNet 7

Regulator gene: cg2102

Targets (19):
Operon starting at cg0096
  - cg0097: predicted, PMID 17204139
  - cg0096: predicted, PMID 17204139
- fum (cg1145): predicted, PMID 18567683
Operon starting at cg1790
  - pgk (cg1790): predicted, PMID 18567683
  - ppc (cg1787): predicted, PMID 18567683
  - tpi (cg1789): predicted, PMID 18567683
- ilvE (cg2418): predicted, PMID 17204139
- fda (cg3068): predicted, PMID 18567683
Operon starting at cg1083
  - cgtR10 (cg1084): predicted, PMID 17204139
  - cgtS10 (cg1083): predicted, PMID 17204139
- cg2162: predicted, PMID 22224900
- dapB (cg2163): predicted, PMID 22224900
- eno (cg1111): predicted, PMID 18567683
- pfkA (cg1409): predicted, PMID 18567683
- cg1417: predicted, PMID 17204139
- gap (cg1791): predicted, PMID 18567683
- poxB (cg2891): predicted, PMID 18567683
- cg3330: predicted, PMID 17204139
- hmp (cg3141): predicted, PMID 17204139, 26782746
